Organism: Arabidopsis thaliana
Source: UbiBrowser, known E3 ligase substrates

Substrates (1):
- MYB30 (myb domain protein 30): PMID 30030326

E3 family: RING
E3 ubiquitin ligase: RHA2B (RING-H2 finger protein 2B)
